microRNA: hsa-miR-6822-5p
Species: Homo sapiens
Database: miRTarBase
Content: experimentally tested microRNA to target interactions; genes are those of the organism named

Weak evidence from HITS-CLIP, PMID 19536157 (2):
- NUP85 (nucleoporin 85)
- MPPE1 (metallophosphoesterase 1)

Weak evidence from HITS-CLIP, PMID 23313552 (2):
- CAMKK2 (calcium/calmodulin dependent protein kinase kinase 2)
- FKBP15 (FKBP prolyl isomerase family member 15)

Weak evidence from HITS-CLIP, PMID 23824327 (4):
BHLHE40 TM9SF4 CASTOR2 BMPR1A

Weak evidence from HITS-CLIP, PMID 24906430 (1):
HMGN5

Weak evidence from HITS-CLIP, PMID 27418678 (2):
- ZNF500 (zinc finger protein 500)
- RPS6KA5 (ribosomal protein S6 kinase A5)

Weak evidence from PAR-CLIP, PMID 20371350 (4):
- NPTX1 (neuronal pentraxin 1)
- ACTR2 (actin related protein 2)
- HSPA1B (heat shock protein family A (Hsp70) member 1B)
- SPRED2 (sprouty related EVH1 domain containing 2)

Weak evidence from PAR-CLIP, PMID 21572407 (7):
- C19orf12 (chromosome 19 open reading frame 12)
- INCENP (inner centromere protein)
- MYH2 (myosin heavy chain 2)
- PPP1CB (protein phosphatase 1 catalytic subunit beta)
- PPP2CA (protein phosphatase 2 catalytic subunit alpha)
- RAP1A (RAP1A, member of RAS oncogene family)
- SOBP (sine oculis binding protein homolog)

Weak evidence from PAR-CLIP, PMID 22012620 (8):
- ATXN1L (ataxin 1 like)
- EIF4E3 (eukaryotic translation initiation factor 4E family member 3)
- LDHD (lactate dehydrogenase D)
- NPEPPS (aminopeptidase puromycin sensitive)
- POLR2E (RNA polymerase II, I and III subunit E)
- QSER1 (glutamine and serine rich 1)
- THUMPD3 (THUMP domain 3 tRNA guanosine methyltransferase)
- TMEM119 (transmembrane protein 119)

Weak evidence from PAR-CLIP, PMID 22100165 (2):
NPTX2, SMOC1

Weak evidence from PAR-CLIP, PMID 22291592 (1):
SNX17

Weak evidence from PAR-CLIP, PMID 23446348 (2):
GTF2IRD2, SLC25A36

Weak evidence from PAR-CLIP, PMID 23592263 (23):
UCHL5, DLX2, GABPB1, NAT9, BICRAL, NUFIP2, REL, M6PR, ZFAND2B, HIRIP3, HLA-B, TUBB2A, AP2M1, UBA1, GBA2, UHMK1, DVL3, C3orf80, RPRD2, ERGIC2, RNLS, PHF12, AGO2

Weak evidence from PAR-CLIP, PMID 24398324 (1):
NCOA2

Weak evidence from PAR-CLIP, PMID 26701625 (10):
- EREG (epiregulin)
- FKBP4 (FKBP prolyl isomerase 4)
- GABRQ (gamma-aminobutyric acid type A receptor subunit theta)
- HLA-C (major histocompatibility complex, class I, C)
- MLF2 (myeloid leukemia factor 2)
- NRGN (neurogranin)
- RBM38 (RNA binding motif protein 38)
- SOCS7 (suppressor of cytokine signaling 7)
- STK35 (serine/threonine kinase 35)
- TUBB (tubulin beta class I)

Weak evidence from PAR-CLIP, PMID 27292025 (3):
PHB2 BMP8A PPIA
